# IGDCC4
Organism: Homo sapiens
Identifier: Q8TDY8
Protein name: Immunoglobulin superfamily DCC subclass member 4

Regulation collected from pathway and interaction resources:
- GPC4 (Glypican-4) acts on IGDCC4 [Cellinker; PMID 32589946]
- HAPLN1 (Hyaluronan and proteoglycan link protein 1) acts on IGDCC4 [Cellinker, Wojtowicz2020; PMID 32822567]
- ICAM5 (Intercellular adhesion molecule 5) acts on IGDCC4 [Cellinker, ICELLNET, Wojtowicz2020; PMID 32822567]
- IGFBP7 (Insulin-like growth factor-binding protein 7) acts on IGDCC4 [ICELLNET; PMID 32822567]
- IGFBPL1 (Insulin-like growth factor-binding protein-like 1) acts on IGDCC4 [ICELLNET; PMID 32822567]
- LRRTM2 (Leucine-rich repeat transmembrane neuronal protein 2) acts on IGDCC4 [Cellinker, Wojtowicz2020; PMID 32822567]
- LTF (Lactotransferrin) acts on IGDCC4 [Cellinker, ICELLNET, Wojtowicz2020; PMID 32822567]
- WFIKKN2 (WAP, Kazal, immunoglobulin, Kunitz and NTR domain-containing protein 2) acts on IGDCC4 [Cellinker, ICELLNET, Wojtowicz2020; PMID 32822567]
- AR (Androgen receptor) regulates transcription of IGDCC4 [HTRIdb; PMID 20610535]

Intercellular roles and location: adhesion, cell adhesion, cell surface, intracellular, plasma membrane, plasma membrane transmembrane, receptor, transmembrane, transmembrane predicted